# Estrogen biosynthesis
KEGG network element N01540, Homo sapiens
Type: Reference

[Definition]
[Androstenedione,T] -- CYP19A1 -> [E1,E2]

[Steps]
1. [Androstenedione,T] ([Androstenedione, Testosterone]) is converted or moved to [E1,E2] ([Estrone, Estradiol-17beta]) by CYP19A1.

[Metabolites]
- Androstenedione (C00280)
- Testosterone (C00535)
- Estrone (C00468)
- Estradiol-17beta (C00951)

[Genes]
- CYP19A1; cytochrome P450 family 19 subfamily A member 1 (GeneID 1588)

[Network maps]
- Steroid hormone biosynthesis (nt06019)

[Pathways]
- Steroid hormone biosynthesis (hsa00140)
